Curated chemical-gene interactions, Comparative Toxicogenomics Database
Organism: Homo sapiens

The compound analog results in increased activity of protein:
- KCNQ2, KCNQ3, KCNQ4, KCNQ5 (PMID 21723881)

Interactions in context:
- [the compound analog results in increased activity of KCNQ2 protein] which results in increased import of Thallium (PMID 21723881)
- the compound analog results in increased activity of [KCNQ3 protein binds to KCNQ2 protein] (PMID 21723881)
- [the compound analog results in increased activity of [KCNQ3 protein binds to KCNQ2 protein]] which results in increased import of Thallium (PMID 21723881)
- the compound analog results in increased activity of [KCNQ3 protein binds to KCNQ5 protein] (PMID 21723881)
- [the compound analog results in increased activity of [KCNQ3 protein binds to KCNQ5 protein]] which results in increased import of Thallium (PMID 21723881)
- [the compound analog results in increased activity of KCNQ3 protein] which results in increased import of Thallium (PMID 21723881)
- [the compound analog results in increased activity of KCNQ4 protein] which results in increased import of Thallium (PMID 21723881)
- [the compound analog results in increased activity of KCNQ5 protein] which results in increased import of Thallium (PMID 21723881)

Compound: Quinazolinones (MeSH D052999)
